methylthioalkylmalate synthase
Rhea reaction RHEA:50624

Enzyme classification: EC 2.3.3.17, methylthioalkylmalate synthase
Equation: an omega-(methylsulfanyl)-2-oxoalkanoate + acetyl-CoA + H2O = a 2-(omega-methylsulfanyl)alkylmalate + CoA + H(+)
Left side:
- an omega-(methylsulfanyl)-2-oxoalkanoate: POLYMER:12823; formula C4H5O3S(CH2)n, charge (-1)(0)n; polymer of CHEBI:133493
- acetyl-CoA [acetyl-CoA(4−)]: CHEBI:57288; formula C23H34N7O17P3S, charge -4; SMILES CC(=O)SCCNC(=O)CCNC(=O)[C@H](O)C(C)(C)COP(=O)([O-])OP(=O)([O-])OC[C@H]1O[C@@H](n2cnc3c(N)ncnc32)[C@H](O)[C@@H]1OP(=O)([O-])[O-]
- H2O [water]: CHEBI:15377; formula H2O, charge 0; SMILES O
Right side:
- a 2-(omega-methylsulfanyl)alkylmalate: POLYMER:12824; formula C6H8O5S(CH2)n, charge (-2)(0)n; polymer of CHEBI:133494
- CoA [coenzyme A(4−)]: CHEBI:57287; formula C21H32N7O16P3S, charge -4; SMILES CC(C)(COP(=O)([O-])OP(=O)([O-])OC[C@H]1O[C@@H](n2cnc3c(N)ncnc32)[C@H](O)[C@@H]1OP(=O)([O-])[O-])[C@@H](O)C(=O)NCCC(=O)NCCS
- H(+) [hydron]: CHEBI:15378; formula H, charge 1; SMILES [H+]
Status: approved, chemically balanced.
Gene Ontology function: GO:0010177 methylthioalkylmalate synthase activity
Cross-references: MetaCyc RXN-18197
General form of 2 reaction(s):
- 4-methylsulfanyl-2-oxobutanoate + acetyl-CoA + H2O = 2-(2-methylsulfanyl)ethylmalate + CoA + H(+) (RHEA:25601)
- 2-(5-methylsulfanyl)oxopentanoate + acetyl-CoA + H2O = 2-(3-methylsulfanyl)propylmalate + CoA + H(+) (RHEA:25605)

Enzymes curated in Swiss-Prot (3 proteins, 1 organisms):
- Arabidopsis thaliana (Mouse-ear cress): MAM2, Methylthioalkylmalate synthase 2, chloroplastic (Q8VX04; by similarity); MAM1, Methylthioalkylmalate synthase 1, chloroplastic (Q9FG67; experimental; PMID:14740211); MAM3, Methylthioalkylmalate synthase 3, chloroplastic (Q9FN52; experimental; PMID:17369439)

Literature: PMID:17369439, PMID:15110687, PMID:14740211, PMID:15155874
